MNXR205249: reaction in the MetaNetX namespace

Reaction: H(+) (MNXM1) + 13,14-dihydro-15-oxo-lipoxin A4 (MNXM734282) + NADPH (MNXM738702) = NADP(+) (MNXM5) + (5S,6R,15S)-trihydroxy-(7E,9E,11Z)-eicosatrienoate (MNXM734280)
Mass and charge balanced.
Compounds:
- H(+) (MNXM1; mnx:PROTON), H, charge 1, SMILES [H+]
- 13,14-dihydro-15-oxo-lipoxin A4 (MNXM734282; biggM:CE5662), C20H31O5, charge -1, SMILES CCCCCC(=O)CC/C=C\C=C\C=C\[C@@H](O)[C@H](O)CCCC(=O)[O-]
- NADPH (MNXM738702; chebi:57783), C21H26N7O17P3, charge -4, SMILES NC(=O)C1=CN([C@@H]2O[C@H](COP(=O)([O-])OP(=O)([O-])OC[C@H]3O[C@@H](N4C=NC5=C4N=CN=C5N)[C@H](OP(=O)([O-])[O-])[C@@H]3O)[C@@H](O)[C@H]2O)C=CC1
- NADP(+) (MNXM5; chebi:58349), C21H25N7O17P3, charge -3, SMILES NC(=O)C1=CC=C[N+]([C@@H]2O[C@H](COP(=O)([O-])OP(=O)([O-])OC[C@H]3O[C@@H](N4C=NC5=C4N=CN=C5N)[C@H](OP(=O)([O-])[O-])[C@@H]3O)[C@@H](O)[C@H]2O)=C1
- (5S,6R,15S)-trihydroxy-(7E,9E,11Z)-eicosatrienoate (MNXM734280; chebi:78329), C20H33O5, charge -1, SMILES CCCCC[C@H](O)CC/C=C\C=C\C=C\[C@@H](O)[C@@H](O)CCCC(=O)[O-]

The same reaction in each source database:
- VMH HMR_1099: h + Nicotinamide adenine dinucleotide phosphate - reduced + 13,14-dihydro-15-oxo-lipoxin A4 => Nicotinamide adenine dinucleotide phosphate + 13,14-Dihydro-Lipoxin A4
